MNXR160412: Transport of 1-Docosapentenoylglycerophosphocholine (Delta 4, 7, 10, 13, 16), Sn1-Lpc (22:5)-W6

Reaction: H(+) [side 1] + ADP [side 1] + 1-Docosapentenoylglycerophosphocholine (Delta 4, 7, 10, 13, 16), Sn1-Lpc (22:5)-W6 [side 2] + phosphate [side 1] = ATP [side 1] + 1-Docosapentenoylglycerophosphocholine (Delta 4, 7, 10, 13, 16), Sn1-Lpc (22:5)-W6 [side 1] + H2O [side 1]
Mass and charge balanced. Transport between compartments.
Compounds:
- H(+) (MNXM1; mnx:PROTON), H, charge 1, SMILES [H+]
- ADP (MNXM40333; chebi:456216), C10H12N5O10P2, charge -3, SMILES NC1=NC=NC2=C1N=CN2[C@@H]1O[C@H](COP(=O)([O-])OP(=O)([O-])[O-])[C@@H](O)[C@H]1O
- 1-Docosapentenoylglycerophosphocholine (Delta 4, 7, 10, 13, 16), Sn1-Lpc (22:5)-W6 (MNXM744816; biggM:pcholn2254_hs), C30H53NO7P, charge 1, SMILES CCCCC/C=C/C/C=C/C/C=C/C/C=C/C/C=C/CCC(=O)OC[C@@H](O)COP(=O)(O)OCC[N+](C)(C)C
- phosphate (MNXM9; chebi:43474), HO4P, charge -2, SMILES [H]OP(=O)([O-])[O-]
- ATP (MNXM3; chebi:30616), C10H12N5O13P3, charge -4, SMILES NC1=NC=NC2=C1N=CN2[C@@H]1O[C@H](COP(=O)([O-])OP(=O)([O-])OP(=O)([O-])[O-])[C@@H](O)[C@H]1O
- H2O (WATER; mnx:WATER), H2O, charge 0, SMILES [H]O[H]

The same reaction in each source database:
- BiGG PCHOLN2254_HSABCt (Transport of 1-Docosapentenoylglycerophosphocholine (Delta 4, 7, 10, 13, 16), Sn1-Lpc (22:5)-W6): ADP C10H12N5O10P2 [cytosol] + H+ [cytosol] + Phosphate [cytosol] + 1-Docosapentenoylglycerophosphocholine (Delta 4, 7, 10, 13, 16), Sn1-Lpc (22:5)-W6 [extracellular] = ATP C10H12N5O13P3 [cytosol] + H2O H2O [cytosol] + 1-Docosapentenoylglycerophosphocholine (Delta 4, 7, 10, 13, 16), Sn1-Lpc (22:5)-W6 [cytosol]
